Model showing the responses of Arabidopsis to strong iron scavengers
Scavenging Iron: A Novel Mechanism of Plant Immunity Activation by Microbial Siderophores. Aude Aznar, et al. Plant Physiol. 2014 Apr;164(4):2167-2183. PMC3982770, F11

Model showing the responses of Arabidopsis to strong iron scavengers. A, Early events. Iron scavengers (EDDHA or siderophore) chelate iron in the surrounding tissue of the leaf and trigger an iron deficiency signal. This iron deficiency signal will be relayed by a signaling cascade, which potentially involves dephosphorylations and leads to the up-regulation of bHLH100 and bHLH101 in leaves and IRT1 and FRO2 in roots. B, Late events. Activation of IRT1 expression results in the uptake of iron and zinc at the root level, which is indicated by the thick orange arrow. This metal uptake is likely to cause a cellular stress in the treated leaves. The most important immunity and iron homeostasis markers are indicated. NON EXPRESSOR of PR1 is a protein involved in the SA signal transduction pathway shown to be required for PR1 activation by siderophores (). Dotted arrows indicate that the activation is not direct. Genes up-regulated are surrounded by a colored box. Green and orange boxes refer to events occurring in leaves and roots, respectively. [See online article for color version of this figure.]

Possible Homo sapiens genes, matched automatically to the figure's text: TMEM37, FES, NPR1, AIF1
